CKB2 (SGD:S000005565)
GO-CAM causal activity model. Organism: Saccharomyces cerevisiae S288C.

Annotated activities:
- CKB2 acts in regulation of transcription by RNA polymerase I [direct assay: PMID 11551505]
- CKB2 acts in DNA damage response [direct assay: PMID 11551505]
- CKB2 acts in regulation of transcription by RNA polymerase III [direct assay: PMID 11551505]
- CKB2 has protein kinase regulator activity [mutant phenotype: PMID 11827175]
- CKB2 has protein serine/threonine kinase inhibitor activity [direct assay: PMID 18265947]
- CKB2 has zinc ion binding [automatically integrated combinatorial: PMID 30358795]
Other statements:
- CKB2 (part of CURI complex) [direct assay: PMID 17452446]
- CKB2 (part of UTP-C complex) [direct assay: PMID 17515605]
- CKB2 (part of protein kinase CK2 complex) [direct assay: PMID 8135547]